A KEGG ortholog group

Functional classification
  KEGG Orthology (KO) > Not Included in Pathway or Brite > Unclassified: metabolism > Enzymes with EC numbers
  Enzymes > 1. Oxidoreductases > 1.12  Acting on hydrogen as donor > 1.12.1  With NAD+ or NADP+ as acceptor > 1.12.1.4  hydrogenase (NAD+, ferredoxin)

This ortholog is iron-hydrogenase subunit beta.
KEGG ortholog K17998
Symbol: hydB
EC: 1.12.1.4

References
  Verhagen MF et al. The hyperthermophilic bacterium, Thermotoga maritima, contains an unusually complex iron-hydrogenase: amino acid sequence analyses versus biochemical characterization. Biochim Biophys Acta 1412:212-29 (1999) doi:10.1016/S0005-2728(99)00062-6
